Relations of Homo sapiens NNT in Comparative Toxicogenomics Database, through Pathway Commons
Gene-to-gene relations here were derived automatically, often by joining two papers through a shared chemical. They need not mean that one gene acts on the other.

NNT catalyses a step that follows the step catalysed by AGL [PMID 23504317, 24700805]; AHR [PMID 8738555, 23504317]; FAM66C [PMID 23504317, 34418280]; FGF21 [PMID 15902306, 23504317]; G3BP1 [PMID 23504317, 35945655]; HNF1B [PMID 23504317, 32623698]; IGF1 [PMID 23504317, 29330302]; INS [PMID 3511099, 7956951, 8725009, 8895337, 9589670, 11162573 and 20 more]; KCND2 [PMID 23504317, 34418280]; LPL [PMID 20628023, 23504317]; MIR23B [PMID 23504317, 34418280]; NR1I2 [PMID 23504317, 24204015, 26616219]; PKM [PMID 22574221, 23504317]; PPARG [PMID 23504317, 32623698]; RETN [PMID 14671216, 23504317]; RNASEL [PMID 23504317, 24651439]; SGK2 [PMID 23504317, 24204015]; SLC2A1 [PMID 21265952, 23504317, 23615963]; SLC5A1 [PMID 23504317, 23927891]; TNF [PMID 7956951, 20943792, 23504317]; YWHAZ [PMID 23504317, 35945655].
NNT controls consumption of Glucose [PMID 23504317].
NNT controls expression of FOXO4 [PMID 36336710]; PPARGC1A [PMID 36336710]; SHANK2 [PMID 36336710]; SQSTM1 [PMID 36336710].
NNT has its expression controlled by FGF2 [PMID 37664457].
NNT is affected by 17beta-estradiol [PMID 22574217]; 17beta-hydroxy-5alpha-androstan-3-one [PMID 29581250]; 2,3,7,8-tetrachlorodibenzodioxine [PMID 21570461, 22298810, 29704546]; 2-methylcholine [PMID 21179406]; 5-azacytidine [PMID 36336710]; 6-chloro-2,3,4,9-tetrahydro-1H-carbazole-1-carboxamide [PMID 36336710]; Bisphenol B [PMID 34186270]; CH-223191 [PMID 29704546]; N(alpha)-methyl-L-tryptophan [PMID 31054353]; NMN zwitterion [PMID 36336710]; Vincristine [PMID 23649840]; antimycin A [PMID 33512557]; aristolochic acid A [PMID 33212167]; arsenite(3-) [PMID 23974009]; benzo[a]pyrene [PMID 27901495, 32717239]; bilirubin IXalpha [PMID 20196124]; bisphenol A [PMID 29275510, 32145629, 34186270, 37567409]; bisphenol F [PMID 34186270]; butanal [PMID 26079696]; butane-2,3-dione [PMID 34031698]; cisplatin [PMID 36336710]; clozapine [PMID 34122009]; cobalt dichloride [PMID 19376846, 24386269]; copper(II) sulfate [PMID 19549813, 19789285]; coumestrol [PMID 19167446].
NNT is affected by cyclosporin A [PMID 20106945, 25562108, 27989131]; doxorubicin [PMID 29803840]; formaldehyde [PMID 23649840]; hydrogen peroxide [PMID 18951874, 21179406]; ivermectin [PMID 32959892]; malathion [PMID 37047231]; ochratoxin A [PMID 26861962]; ozone [PMID 35430440]; paracetamol [PMID 29067470, 33387578]; perfluorononanoic acid [PMID 32588087]; picoxystrobin [PMID 33512557]; ribonucleotide; rotenone [PMID 33512557]; silicon dioxide [PMID 25351596]; sunitinib [PMID 31533062]; tebufenpyrad [PMID 33512557]; temozolomide [PMID 31758290]; tert-butyl hydroperoxide [PMID 15336504]; testosterone [PMID 33359661]; theophylline [PMID 18951874]; valproic acid [PMID 23179753, 24935251, 25979313, 28001369, 29154799].